Signaling by RAS GAP mutants

Organism: Homo sapiens
Source: Reactome R-HSA-9753510

This pathway describes RAS mutants whose intrinsic GTPase activity can't be stimulated by GTPase activating proteins (GAPs). These RAS mutants therefore support increased RAS pathway activity (reviewed in Prior et al, 2012; Pylayeva and Gupta, 2011, King et al, 2013; Cox and Der, 2010).
References, PMID: 21993244, 23443682, 22589270, 21686117

Part of: RAS GTPase cycle mutants

Steps:

Step 1. RAS GAP mutants aren't stimulated by GAPs
Failed reaction: it does not take place, and no products form. Normal inputs: RAS GAP mutants:GTP
Takes place in: plasma membrane
RAS GAP proteins interact with RAS by inserting an arginine finger into the RAS active site to promote positioning of the catalytic Q61 residue, stimulating the low intrinsic GTPase activity by several orders of magnitude (Ahmadian et al, 2003; Ahmadian et al, 1997; reviewed in Bos et al, 2007).
Many of the common mutations in RAS proteins found in cancer interfere with the ability of RAS GAPs to stimulate the intrinsic GTPase of the proteins. Mutation of the catalytic Q61 disrupts coordination of a water molecule that is required for nucleophilic attack on the gamma phosphate of GTP, while G12 and G13 mutations abrogate interactions with RAS GAP proteins that are required for proper positioning of the Q61 residue (Trahey et al, 1987; Scheidig et al, 1999; Buhrman et al, 2010; Scheffzek et al,1997).
In addition to somatic mutations in cancer, RAS is also subject to germline mutations that lead to a group of developmental disorders collectively known as RASopathies (reviewed in Rauen, 2013; Tidyman and Rauen, 2009). Like their oncogenic counterparts, these RAS mutants show defective GTP hydrolysis and constitutive signaling (Schubbert et al, 2006; Schubbert et al, 2007).
Where:
  RAS GAP mutants:GTP = complex of GTP, RAS GAP mutants
  RAS GAP mutants = any of HRAS G12S, HRAS G12V, HRAS G13R, HRAS Q61K, HRAS Q61L, HRAS Q61R, KRAS D153V, KRAS G12C, KRAS G12D, KRAS G12V, KRAS G13D, KRAS Q61H, KRAS T58I, KRAS V14I, NRAS G12D, NRAS G12S, NRAS G13D, NRAS Q61K, NRAS Q61L, NRAS Q61R, KRAS Q22R, KRAS Q22E, KRAS F156L, KRAS G60R, KRAS L19F, KRAS D33E, KRAS K117N, KRAS G60D, KRAS G60V, KRAS Q22K, KRAS A59T, KRAS E63K, HRAS G13C, HRAS K117R, HRAS T58I, HRAS G12C, HRAS G12D, HRAS G13D, HRAS G13S, HRAS G13V, HRAS K117N, NRAS Q60E
References, PMID: 20194776, 19467855, 23875798, 9302992, 17540168, 2821624, 10574788, 16474405, 17875937, 12787671, 9219684

Participating genes (3): HRAS, KRAS, NRAS